Pathway figure: Network of Wnt signaling regulates tumor metabolism reprogramming
Paper: The role of Wnt signaling pathway in tumor metabolic reprogramming. Yongzhen Mo, et al. J Cancer. 2019;10(16):3789-3797. PMC6636296, F2
Candidate Homo sapiens genes, from OCR of the figure and alias matching: APC, MTOR, TSC2, TSC1, CTNNB1, MYC
Candidate Mus musculus genes, from OCR of the figure and alias matching: Apc, Mtor, Tsc2, Tsc1, Ctnnb1, Myc

Caption: The network of Wnt signaling regulates tumor metabolism reprogramming. The activated Wnt signaling pathway promotes the up-regulation of MCT-1, CYC1 and ATP synthase by the downstream transcription factor TCF/LEF, resulting in the secretion of intracellular lactate and the occurrence of aerobic glycolysis. Wnt signaling pathway can also up-regulate the expression of GLUT-1, LDH, PKM2, SLC1A5 and other genes by c-Myc promoting glycolysis, nucleotide and fatty acid synthesis in tumor cells. The non-canonical Wnt signaling pathway promotes aerobic glycolysis by activating Akt-mTOR to stabilize the expression of mTORC1 and β-catenin. The activated mTOR pathway promotes glucose uptake by increasing glucose transporter expression. On the other hand, the mTOR pathway can also lead to an increase in fatty acid synthesis by up-regulating the expression of acetyl-CoA, resulting in an increase in fatty acid oxidative metabolism. In addition, activation of the mTOR pathway can also result in upregulation of glucose-6-phosphate dehydrogenase, resulting in enhanced pentose phosphate bypass and promotion of ribonucleic acid synthesis. ROS levels can directly affect the transcriptional activity of β-catenin. ROS can interact with TCF4, alter the binding of β-catenin to TCF, and interact with the transcriptional link factor of FOXO3a, thereby changing the gene expression of cells and promoting tumorigenesis.
